# yngA to yngC operon

Organism: Bacillus subtilis 168
Source: SubtiWiki

Genes in order:
1. yngA (BSU_18170): flippase for teichoic acid glycosylation
2. yngB (BSU_18180): UTP-glucose-1-phosphate uridylyltransferase
3. yngC

Activated by: yclJ
